EC 3.6.3.50: protein-secreting ATPase (BRENDA)
Reaction: ATP + H2O = ADP + phosphate
Class: Hydrolases > Acting on acid anhydrides > Acting on acid anhydrides to catalyse transmembrane movement of substances
Synonyms: afGspE, BsaS, CdsN, Cpn0707, critical multidomain T2SS assembly ATPase, EpsE, EscN, EscN ATPase, ExeA, flagellar ATPase, flagellar T3SS ATPase, FliI, FliI ATPase, Flil, GspE, GspEEpsE, HrcN, Hrp type III protein secretion system, InvC, lspDE, More, NF-T3SS ATPase, nonflagellar ATPase, PcfC, PilB, PilT, protein-secreting ATPase, pscN ATPase, secretion ATPase, SPI-1 T3SS ATPase, SsaN, T2S ATPase, T2SS ATPase, T2SS secretion ATPase, T3S ATPase, T3S-ATPase, T3SS ATPase, TTS ATPase, TTSS ATPase, type II outer membrane secretin, type II secretion ATPase, type II secretion system ATPase, type II secretory pathway ATPase, type III ATPase, type III secretion ATPase, type III secretion system ATPase, type III secretion system cluster 3 ATPase, type III secretion-associated ATPase, type IV pilus retraction motor, Type Three Secretion ATPase, VirB11, XpsE, Yop secretion protein, YpsE, YsaN ATPase, YscN, YscP